N,N-Dimethylhistidine
KEGG compound C04259
Also called: Nalpha,Nalpha-Dimethyl-L-histidine

[Properties]
Formula: C8H13N3O2
Exact mass: 183.1008
Mol weight: 183.21

[Reactions]
S-Adenosyl-L-methionine + N,N-Dimethylhistidine <=> S-Adenosyl-L-homocysteine + Hercynine (R04436, EC 2.1.1.44)
S-Adenosyl-L-methionine + Nalpha-Methylhistidine <=> S-Adenosyl-L-homocysteine + N,N-Dimethylhistidine (R10524, EC 2.1.1.44)

[Cross-references]
CAS: 24940-57-6
PubChem: 6924
PDB-CCD: AVI[PDBj]
NIKKAJI: J2.749.606G
